Zoledronate D,L-Lysine Monohydrate Drug Metabolism (SMP0130606, PW132274)

Organism: Homo sapiens
Category: Metabolite Pathway / Metabolic

Proteins
Solute carrier organic anion transporter family member 1B1 (SLCO1B1, Q9Y6L6)

Compounds and other labels in the diagram
Liver; Zoledronate

Description
Zoledronate D,L-Lysine Monohydrate is a drug that is not metabolized by the human body as determined by current research and biotransformer analysis. Zoledronate D,L-Lysine Monohydrate passes through the liver and is then excreted from the body mainly through the kidney.

References
PMID 29126136, PMID 10358072, PMID 10601278, PMID 10644574